Category: Actin
Organism: Homo sapiens
Source: UniProt family, family

Members (28):
ACTA1, ACTA2, ACTB, ACTBL2, ACTC1, ACTG1, ACTG2, ACTL10, ACTL6A, ACTL6B, ACTL7A, ACTL7B, ACTL8, ACTL9, ACTR10, ACTR1A, ACTR1B, ACTR2, ACTR3, ACTR3B, ACTR3C, ACTR5, ACTR6, ACTR8, ACTRT1, ACTRT2, ACTRT3, POTEKP